# ybeF to ybfB operon

Organism: Bacillus subtilis 168
Source: SubtiWiki

Genes in order:
1. ybeF (BSU_02150): unknown
2. ybfA (BSU_02160): unknown
3. ybfB (BSU_02170): unknown
